sarcomere organization enabled by neb Drer
Organism: Danio rerio
Type: Gene Ontology causal activity model
Gene products: neb

Activities:
1. activity of neb [PMID 38493359]
   is causally upstream of or within sarcomere organization [PMID 38493359]